Adenosine Diphosphate
Oryctolagus cuniculus, Comparative Toxicogenomics Database, MeSH D000244

Interactions in context:
- Adenosine Diphosphate inhibits the reaction [[GAPDH protein co-treated with NAD co-treated with Glyceraldehyde 3-Phosphate co-treated with Glutathione] results in increased reduction of sodium arsenite analog] (PMID 15788719)
- Adenosine Diphosphate inhibits the reaction [[PYGM protein results in increased reduction of sodium arsenate] which results in increased chemical synthesis of arsenite] (PMID 17693424)

Effects on cell and tissue processes:
- Adenosine Diphosphate results in increased positive regulation of platelet aggregation, in Blood Platelets (PMID 16177971)
- Panax notoginseng extract inhibits the reaction [Adenosine Diphosphate results in increased positive regulation of platelet aggregation], in Blood Platelets (PMID 16177971)
- Ticlopidine inhibits the reaction [Adenosine Diphosphate results in increased positive regulation of platelet aggregation], in Blood Platelets (PMID 16177971)
